Variant: TGFB3 mutation
KEGG variant 7043v1, Homo sapiens
Type: Loss of function
Gene: TGFB3  transforming growth factor beta-3 proprotein isoform 1 preproprotein

[Variations]
* mutations; OmimVar: 190230

[Networks]
* TGFB signaling (nt06507)

[Diseases]
* Loeys-Dietz syndrome (H00800)

[References]
* Takeda N et al. TGF-beta Signaling-Related Genes and Thoracic Aortic Aneurysms and Dissections. Int J Mol Sci 19:E2125 (2018) PMID:30037098
